Reaction: (S)-cheilanthifoline,[reduced NADPH---hemoprotein reductase]:oxygen oxidoreductase (methylenedioxy-bridge-forming)
KEGG reaction R04690

Equation
(S)-Cheilanthifoline + [Reduced NADPH---hemoprotein reductase] + Oxygen <=> Stylopine + [Oxidized NADPH---hemoprotein reductase] + 2 H2O

Compounds
  H2O (C00001, H2O)
  Oxygen (C00007, O2)
  [Reduced NADPH---hemoprotein reductase] (C03024)
  [Oxidized NADPH---hemoprotein reductase] (C03161)
  (S)-Cheilanthifoline (C05174, C19H19NO4)
  Stylopine (C05175, C19H17NO4)

Substrate-product pairs
  (S)-Cheilanthifoline / Stylopine (RC00925)

Pathways
  Isoquinoline alkaloid biosynthesis (map00950)
  Metabolic pathways (map01100)
  Biosynthesis of secondary metabolites (map01110)

Modules
  Sanguinarine biosynthesis, (S)-reticuline => sanguinarine (M00945)

Enzymes
  1.14.21.2 Transferred to (EC 1.14.19.64)

Orthologs
  (S)-stylopine/(S)-canadine/(S)-nandinine synthase (CYP719A1_2_3_13, K13395)

Cross-references
  RHEA: 13776
